Causal activity model. Organism: Danio rerio.

1. activity of lrp5 [PMID 33957005]
   is causally upstream of or within cartilage development [PMID 33957005]
2. activity of lrp5 [PMID 33957005]
   is causally upstream of or within bone mineralization [PMID 33957005]
3. activity of lrp5 [PMID 33957005]
   is causally upstream of or within fin regeneration [PMID 33957005]
4. activity of lrp5 [PMID 33957005]
   is causally upstream of or within regulation of Wnt signaling pathway [PMID 33957005]
Other statements:
- bone mineralization
- cartilage development
- fin regeneration
- lrp5
- molecular_function
- regulation of Wnt signaling pathway

Gene products: lrp5

Model: Bone mineralization enabled by lrp5 Drer